One subsystem of Kulyashov2020 - Genome-Scale Metabolic Model for Geobacillus icigianus (BioModels BIOMD0000001091), a genome-scale metabolic model of Geobacillus icigianus: 10 reactions and 31 genes.
The model assigns no subsystems; reactions are grouped by the KEGG pathway of their KEGG reaction, so a group may be only a fragment of its pathway.

1. 4-aminobenzoate,NADH:oxygen oxidoreductase (1-hydroxylating, decarboxylating), EC 1.14.13.27
   ABEE + 2 H+ + NADH + O2 <=> CO2 + p-Aminophenol + H2O + NAD  (cytosol)
   Genes: KFX35440.1 and EP10_04090 and EP10_10055

2. 4-aminobenzoate,NADPH:oxygen oxidoreductase (1-hydroxylating, decarboxylating), EC 1.14.13.27
   ABEE + 2 H+ + NADPH + O2 <=> CO2 + p-Aminophenol + H2O + NADP  (cytosol)
   Genes: KFX35440.1 and EP10_04090 and EP10_10055

3. Acylamide aminohydrolase, EC 3.5.1.4
   Benzamide + H2O => Benzoate + NH3  (cytosol)
   Genes: EP10_00115

4. mandelamide hydrolase, EC 3.5.1.86
   (R)-Mandelamide + H2O <=> (R)-Mandelate + NH3  (cytosol)
   Genes: KFX34705.1

5. rxn07622, EC 3.7.1.-
   Dihydrophloroglucinol + H2O <=> 3-Hydroxy-5-oxohexanoate + H+  (cytosol)
   Genes: EP10_11175

6. 4-Nitrophenyl phosphate phosphohydrolase, EC 3.1.3.2, 3.1.3.41, 3.1.3.1
   4-Nitrophenyl phosphate + H2O => PNP + Phosphate  (cytosol)
   Genes: EP10_07080 and KFX34216.1 and KFX30872.1 and KFX30895.1 and EP10_18695 and KFX33460.1 and KFX34186.1 and KFX35360.1

7. 4-hydroxybenzoate carboxy-lyase (phenol-forming), EC 4.1.1.61
   4-Hydroxybenzoate + H+ <=> CO2 + Phenol  (cytosol)
   Genes: KFX34403.1 and EP10_06675

8. (S)-3-Hydroxybutanoyl-CoA hydro-lyase, EC 4.2.1.17, 4.2.1.-, 4.2.1.55
   (S)-3-Hydroxybutyryl-CoA <=> Crotonyl-CoA + H2O  (cytosol)
   Genes: EP10_18135 and KFX34218.1 and KFX33335.1 and EP10_09775 and EP10_06060 and KFX31668.1 and EP10_12550 and KFX33662.1 and KFX34694.1 and KFX32533.1 and EP10_14565 and KFX31000.1 and EP10_12545 and KFX32534.1

9. benzoylformate carboxy-lyase (benzaldehyde-forming), EC 4.1.1.7
   Benzoylformate + H+ <=> Benzaldehyde + CO2  (cytosol)
   Genes: EP10_09200

10. 4-Hydroxybenzoylformate carboxy-lyase, EC 4.1.1.7
   4-Hydroxybenzoylformate + H+ <=> p-Hydroxybenzaldehyde + CO2  (cytosol)
   Genes: EP10_09200

Subsystem: Aminobenzoate degradation